MNXR106561: ATP:formate phosphotransferase

Reaction: formate + ATP = ADP + formyl phosphate
Mass and charge balanced.
EC numbers: 2.7.2.6 (formate kinase)

The same reaction in each source database:
- KEGG R00518 (ATP:formate phosphotransferase): ATP + Formate <=> ADP + Formyl phosphate
- MetaCyc FORMATE-KINASE-RXN: formate + ATP => formyl phosphate + ADP
- Rhea 16009: formate + ATP = formyl phosphate + ADP
- ModelSEED rxn00370 (ATP:formate phosphotransferase; R00518; formate kinase): ATP + Formate = ADP + Formyl phosphate
